Organism: Saccharomyces cerevisiae S288C
Source: Saccharomyces Genome Database

Targets (48):
- YNCB0013W (tQ(UUG)B), tRNA-Gln: microarray RNA expression level
- PHO11 (YAR071W), acid phosphatase PHO11: microarray RNA expression level
- TIP1 (YBR067C), putative lipase: microarray RNA expression level
- CHA1 (YCL064C), L-serine/L-threonine ammonia-lyase CHA1: microarray RNA expression level
- MAK31 (YCR020C-A), Mak31p: microarray RNA expression level
- YDL023C: microarray RNA expression level
- STP4 (YDL048C), Stp4p: microarray RNA expression level
- SNU23 (YDL098C), U4/U6-U5 snRNP complex subunit SNU23: microarray RNA expression level
- REG1 (YDR028C), protein phosphatase regulator REG1: microarray RNA expression level
- SER3 (YER081W), phosphoglycerate dehydrogenase SER3: microarray RNA expression level
- YER189W, uncharacterized protein: microarray RNA expression level
- RPL28 (YGL103W), 60S ribosomal protein uL15 RPL28: microarray RNA expression level
- CLB1 (YGR108W), B-type cyclin CLB1: microarray RNA expression level
- YHB1 (YGR234W), flavohemoglobin: microarray RNA expression level
- CUP1-1 (YHR053C), metallothionein CUP1-1: microarray RNA expression level
- DSE2 (YHR143W), Dse2p: microarray RNA expression level
- PHO12 (YHR215W), acid phosphatase PHO12: microarray RNA expression level
- TIR3 (YIL011W), Tir3p: microarray RNA expression level
- MMF1 (YIL051C), isoleucine biosynthesis protein MMF1: microarray RNA expression level
- PTR2 (YKR093W), Ptr2p: microarray RNA expression level
- COX19 (YLL018C-A), Cox19p: microarray RNA expression level
- YLR041W: microarray RNA expression level
- ASP3-1 (YLR155C), asparaginase ASP3-1: microarray RNA expression level
- ASP3-2 (YLR157C), asparaginase ASP3-2: microarray RNA expression level
- ASP3-3 (YLR158C), asparaginase ASP3-3: microarray RNA expression level
- YLR159W, uncharacterized protein: microarray RNA expression level
- ASP3-4 (YLR160C), asparaginase ASP3-4: microarray RNA expression level
- YLR162W, uncharacterized protein: microarray RNA expression level
- RRT15 (YLR162W-A), Rrt15p: microarray RNA expression level
- YLR232W: microarray RNA expression level
- ILV5 (YLR355C), ketol-acid reductoisomerase: microarray RNA expression level
- DIA1 (YMR316W), Dia1p: microarray RNA expression level
- YNL146W, uncharacterized protein: microarray RNA expression level
- YGP1 (YNL160W), Ygp1p: microarray RNA expression level
- RRG9 (YNL213C), mitochondrial ribosome assembly protein RRG9: microarray RNA expression level
- TRF5 (YNL299W), non-canonical poly(A) polymerase TRF5: microarray RNA expression level
- EGT2 (YNL327W), Egt2p: microarray RNA expression level
- YRF1-6 (YNL339C), Y' element ATP-dependent helicase protein 1 copy 6: microarray RNA expression level
- COS10 (YNR075W), Cos10p: microarray RNA expression level
- YOL014W, uncharacterized protein: microarray RNA expression level
- ARG1 (YOL058W), argininosuccinate synthase: microarray RNA expression level
- AKR2 (YOR034C), putative palmitoyltransferase AKR2: microarray RNA expression level
- TMC1 (YOR052C), Tmc1p: microarray RNA expression level
- MSA1 (YOR066W), Msa1p: microarray RNA expression level
- MCH5 (YOR306C), riboflavin transporter: microarray RNA expression level
- FIT2 (YOR382W), Fit2p: microarray RNA expression level
- FIT3 (YOR383C), Fit3p: microarray RNA expression level
- YOR385W, uncharacterized protein: microarray RNA expression level

Regulator: SRB2
Regulator gene: YHR041C, Srb2p
